Esrra, estrogen related receptor, alpha (Rattus norvegicus)
===========================================================

Lipid-related gene in the LIPID MAPS Proteome Database (LMP013110). Gene ID 293701. UniProt Q5QJV7.

Synonyms: Errra; ERRalpha;
Map Location: 1q43
Summary: estrogen related receptor, alpha [RGD, Feb 2006]
Function: Binds to an ERR-alpha response element (ERRE) containing a single consensus half-site, 5'-TNAAGGTCA-3'. Can bind to the medium-chain acyl coenzyme A dehydrogenase (MCAD) response element NRRE-1 and may act as an important regulator of MCAD promoter. Binds to the C1 region of the lactoferrin gene promoter. Requires dimerization and the coactivator, PGC-1A, for full activity. The ERRalpha/PGC1alpha complex is a regulator of energy metabolism. Induces the expression of PERM1 in the skeletal muscle.
Ptm: Phosphorylation on Ser-19 enhances sumoylation on Lys-14 increasing repression of transcriptional activity
Ptm: Reversibly acetylated. Acetylation by PCAF/KAT2 at Lys-129, Lys-138, Lys-160 and Lys-162 and PCAF/KAT2 decreases transcriptional activity probably by inhibiting DNA-binding activity; deacetylation involves SIRT1 and HDAC8 and increases DNA-binding (By similarity)
Ptm: Sumoylated with SUMO2. Main site is Lys-14 which is enhanced by phosphorylation on Ser-19, cofactor activation, and by interaction with PIAS4. Sumoylation enhances repression of transcriptional activity, but has no effect on subcellular location nor on DNA binding (By similarity)
Similarity: Belongs to the nuclear hormone receptor family. NR3 subfamily
Similarity: Contains 1 nuclear receptor DNA-binding domain
Subcellular Location: Nucleus {ECO:0000255 PROSITE- ProRule:PRU00407}.
Subunit: Binds DNA as a monomer or a homodimer. Interacts (via the AF2 domain) with coactivator PPARGC1A (via the L3 motif); the interaction greatly enhances transriptional activity of genes involved in energy metabolism. Interacts with PIAS4; the interaction enhances sumoylation (By similarity)
Reactome pathways: Fatty acid, triacylglycerol, and ketone body metabolism; Gene Expression; Generic Transcription Pathway; Metabolism; Metabolism of lipids and lipoproteins; Mitochondrial biogenesis; Nuclear Receptor transcription pathway; Organelle biogenesis and maintenance; PPARA activates gene expression; Regulation of lipid metabolism by Peroxisome proliferator-activated receptor alpha (PPARalpha); Transcriptional activation of mitochondrial biogenesis
GO function: RNA polymerase II core promoter proximal region sequence-specific DNA binding (IEA); RNA polymerase II core promoter proximal region sequence-specific DNA binding transcription factor activity involved in negative regulation of transcription (IEA); RNA polymerase II core promoter proximal region sequence-specific DNA binding transcription factor activity involved in positive regulation of transcription (IEA); sequence-specific DNA binding (ISS); steroid binding (IEA); steroid hormone receptor activity (IEA); zinc ion binding (IEA)
GO process: cartilage development (IMP); positive regulation of transcription, DNA-templated (IMP); regulation of cell proliferation (IMP); regulation of ossification (IMP); regulation of osteoblast differentiation (IMP); regulation of osteoclast differentiation (IMP); regulation of transcription, DNA-templated (ISS)
GO component: intercellular bridge (IEA); microtubule cytoskeleton (IEA); nucleolus (IEA)
Domains: Nuclear hormone receptor, ligand-binding; Nuclear hormone receptor, ligand-binding, core; Oestrogen receptor/oestrogen-related receptor; Oestrogen-related receptor; Steroid hormone receptor; Zinc finger, NHR/GATA-type; Zinc finger, nuclear hormone receptor-type